O-phospho-4-hydroxy-L-threonine phospho-lyase (adding water)
KEGG reaction R05086

[Equation]
O-Phospho-4-hydroxy-L-threonine + H2O <=> 4-Hydroxy-L-threonine + Orthophosphate

[Compounds]
- H2O (C00001, H2O)
- Orthophosphate (C00009, H3PO4)
- O-Phospho-4-hydroxy-L-threonine (C06055, C4H10NO7P)
- 4-Hydroxy-L-threonine (C06056, C4H9NO4)

[Substrate-product pairs]
- O-Phospho-4-hydroxy-L-threonine / 4-Hydroxy-L-threonine (RC00017)

[Pathways]
- Vitamin B6 metabolism (map00750)

[Enzymes]
- 4.2.99.3 Transferred to (EC 4.2.3.1)

[Orthologs]
- threonine synthase (thrC, K01733): budding yeast THR4; Arabidopsis AT1G72810, MTO2; E. coli thrC

[Cross-references]
- RHEA: 30662
